Visualizations of Wnt pathway reconstructions
Pathways on demand: automated reconstruction of human signaling networks. Anna Ritz, et al. NPJ Syst Biol Appl. 2016;2:16002. PMC5516854, F3

Visualizations of Wnt pathway reconstructions. (a) Visualizations of PATHLINKER, RWR, and IPA pathway reconstructions at a recall of 0.2. The displayed networks correspond to this value of recall (black arrows in the precision/recall curve.) Blue triangles: Wnt receptors; yellow squares: Wnt TRs, green edges: NetPath interactions, purple edges: KEGG interactions that are not present in NetPath. (b) Network formed by the 200 highest scoring paths in PATHLINKER’s reconstruction of the Wnt pathway. The number in each node denotes the index of the first path in which that protein appears. Triangles: receptors; squares: TRs, green nodes/edges: NetPath proteins/interactions, purple nodes/edges: KEGG proteins/interactions that are not present in NetPath, orange nodes: proteins known to be involved in Wnt signaling crosstalk. The blue region highlights the novel Ryk–CFTR–Dab2 path, which we experimentally validate in this paper. IPA, Ingenuity Pathway Analyzer; RWR, random walk with restarts.

Automatic matches of the figure's words to Homo sapiens gene names (unchecked): WNT1, FZD3, FZD6, FZD5, FZD7, FZD2, ROR2, FZD1, LRP5, RYK, FZD10, LRP6, FZD8, GNAO1, CDH2, GNAQ, PLCB2, PLCB1, MAPK3, DVL1, DVL3, DVL2, MAPK1, PLCB3, PLCB4, PIK3CA, UBA52, CFTR, EGFR, PRKCA, MAP3K7, PIK3R1, GSK3B, AXIN1, RPS27A, SRC, CSNK1E, FLNA, CSNK2B, SMAD3, SMAD2, CSNK2A1, NOTCH1, SMAD7, SMAD4, SMAD1, NFATC2, TCF4, CTNNB1, PAX2, TCF3, DAB2, LEF1, APC
Automatic matches of the figure's words to Mus musculus gene names (unchecked): Wnt1, Fzd3, Fzd6, Fzd5, Fzd7, Fzd2, Ror2, Fzd1, Lrp5, Ryk, Fzd10, Fzd9, Lrp6, Fzd8, Gnao1, Cdh2, Gnaq, Plcb2, Plcb1, Mapk3, Dvl1, Dvl3, Dvl2, Mapk1, Plcb3, Plcb4, Pik3ca, Uba52, Cftr, Egfr, Prkca, Map3k7, Pik3r1, Gsk3b, Axin1, Src, Csnk1e, Flna, Csnk2b, Smad3, Smad2, Csnk2a1, Notch1, Smad7, Smad4, Smad1, Nfatc2, Tcf4, Ctnnb1, Pax2, Tcf3, Dab2, Lef1, Apc
